bufalin
Danio rerio, Comparative Toxicogenomics Database, MeSH C022777

Effects on cell and tissue processes:
- bufalin results in increased apoptotic process, in Embryo, Nonmammalian (PMID 22560901)
